MNXR182702: phosphatidylinositol 4-kinase, nuclear, yeast-specifc

Reaction: 100 ATP (MNXM3) + Phosphatidylinositol (MNXM730331) = 100 ADP (MNXM40333) + phosphatidyl-1D-myo-4-inositol, yeast specific (MNXM91268)
Not balanced or not checked.
Compounds:
- ATP (MNXM3; chebi:30616), C10H12N5O13P3, charge -4, SMILES NC1=NC=NC2=C1N=CN2[C@@H]1O[C@H](COP(=O)([O-])OP(=O)([O-])OP(=O)([O-])[O-])[C@@H](O)[C@H]1O
- Phosphatidylinositol (MNXM730331; seedM:cpd11715), C11H16O13P*2, charge -1, SMILES [*]C(=O)OC[C@@H](COP(=O)([O-])O[C@@H]1[C@H](O)[C@H](O)[C@@H](O)[C@H](O)[C@H]1O)OC([*])=O
- ADP (MNXM40333; chebi:456216), C10H12N5O10P2, charge -3, SMILES NC1=NC=NC2=C1N=CN2[C@@H]1O[C@H](COP(=O)([O-])OP(=O)([O-])[O-])[C@@H](O)[C@H]1O
- phosphatidyl-1D-myo-4-inositol, yeast specific (MNXM91268; seedM:cpd15288)

The same reaction in each source database:
- ModelSEED rxn39087 (phosphatidylinositol 4-kinase, nuclear, yeast-specifc; PIN4Kn_SC; phosphatidylinositol 4-kinase, yeast-specifc): ATP + 0.01 Phosphatidylinositol = ADP + H+ + 0.01 phosphatidyl-1D-myo-4-inositol, yeast specific
